Relations of Homo sapiens PFKFB2 in Comparative Toxicogenomics Database, through Pathway Commons
Pathway Commons computed the links between genes from records about chemicals. Many just mean that two genes share a chemical or a treatment in the cited papers.

PFKFB2 has its expression controlled by NOG [PMID 27188386].
PFKFB2 has its state changed by AQP7 [PMID 11972053, 32406909]; AQP9 [PMID 11972053, 19341753, 32406909]; AS3MT [PMID 28537708, 32406909]; CTSL [PMID 23968587, 32406909]; GSTO1 [PMID 16930657, 32406909]; PNP [PMID 12928150, 19248796, 32406909]; SLCO1B1 [PMID 16479312, 32406909].
PFKFB2 is affected by 17beta-estradiol [PMID 22574217]; 17beta-hydroxy-5alpha-androstan-3-one [PMID 29581250]; CH-223191 [PMID 29704546]; FR900359 [PMID 37730182]; Resveratrol [PMID 23557933]; aflatoxin B1 [PMID 27153756]; arsenite(3-) [PMID 32406909]; benzo[a]pyrene [PMID 27901495]; benzo[a]pyrene diol epoxide I [PMID 19150397]; bisphenol A [PMID 29275510, 31601247]; caffeine [PMID 35688186]; calcitriol [PMID 21592394]; carmustine [PMID 15980968]; cisplatin [PMID 27392435]; coumarin [PMID 35688186]; dorsomorphin [PMID 27188386]; formaldehyde [PMID 27664576]; fulvestrant [PMID 31601247]; lead(0) [PMID 28903495]; p-chloromercuribenzoic acid [PMID 27188386]; silicon dioxide [PMID 25895662]; sunitinib [PMID 31533062]; testosterone [PMID 21592394]; thimerosal [PMID 27188386]; valproic acid [PMID 25979313].
PFKFB2 is affected by zearalenone [PMID 19371625].
PFKFB2 is in a complex with G3BP1.